PRMT8 (protein arginine methyltransferase 8)
Signalling relations curated in SPIKE. Organism: Homo sapiens.

Interacts with: SYNCRIP (Y2H) [PMID 19060904]; COIL (IP) [PMID 16713569]; PRMT8 (Y2H) [PMID 16189514]; PRMT8 (Y2H) [PMID 16189514]